Caption: TPO receptor pathway.
Paper: Romiplostim for the management of pediatric immune thrombocytopenia: drug development and current practice. Cindy E. Neunert, et al. Blood Adv. 2019 Jun 25;3(12):1907-1915. PMC6595254, Figure 2
Pathway figure: TPO receptor pathway
